BDS1, Bds1p (Saccharomyces cerevisiae S288c)

Lipid-related gene in the LIPID MAPS Proteome Database (LMP007347). Gene ID 854000. UniProt Q08347.

Synonyms: -
EC Number: 3.1.6.-
Function: Alkyl/aryl-sulfatase. Enables the use of SDS and 4- nitrocatechol as sulfur source
Function: Alkyl/aryl-sulfatase. Enables the use of SDS and 4- nitrocatechol as sulfur source. {ECO:0000269 PubMed:15947202}.
Induction: Expression is increased in sulfur-limited chemostat cultures
Induction: Expression is increased in sulfur-limited chemostat cultures. {ECO:0000269 PubMed:12414795}.
Similarity: Belongs to the metallo-beta-lactamase superfamily
Similarity: Belongs to the metallo-beta-lactamase superfamily. {ECO:0000305}.
GO function: alkyl sulfatase activity (IMP); arylsulfatase activity (IDA)
GO process: dodecyl sulfate metabolic process (IMP)
Domains: Alkyl_sulf_C; Alkyl_sulf_dimr; Beta-lactamase-like; SCP2 sterol-binding domain